Chorismate biosynthesis in Streptococcus pyogenes serotype M12 (strain MGAS2096)

Class: Metabolic intermediate biosynthesis

Sub-pathway: chorismate from D-erythrose 4-phosphate and phosphoenolpyruvate
Step 3 of 7: 3-dehydroquinate dehydratase, gene aroD (MGAS2096_Spy0689), UniProt Q1JCG7, EC 4.2.1.10
  3-dehydroquinate = 3-dehydroshikimate + H2O [RHEA:21096]
  Function: Involved in the third step of the chorismate pathway, which leads to the biosynthesis of aromatic amino acids. Catalyzes the cis-dehydration of 3-dehydroquinate (DHQ) and introduces the first double bond of the aromatic ring to yield 3-dehydroshikimate.
  Evidence for the pathway: by sequence model
Step 4 of 7: Shikimate dehydrogenase (NADP(+)), gene aroE (MGAS2096_Spy1323), UniProt Q1JAN3, EC 1.1.1.25
  shikimate + NADP(+) = 3-dehydroshikimate + NADPH + H(+) [RHEA:17737]
  Evidence for the pathway: by sequence model
Step 5 of 7: Shikimate kinase, gene aroK (MGAS2096_Spy1162), UniProt Q1JB44, EC 2.7.1.71
  shikimate + ATP = 3-phosphoshikimate + ADP + H(+) [RHEA:13121]
  Cofactors: Mg(2+)
  Location: Cytoplasm
  Function: Catalyzes the specific phosphorylation of the 3-hydroxyl group of shikimic acid using ATP as a cosubstrate.
  Evidence for the pathway: by sequence model
Step 6 of 7: 3-phosphoshikimate 1-carboxyvinyltransferase, gene aroA (MGAS2096_Spy1163), UniProt Q1JB43, EC 2.5.1.19
  3-phosphoshikimate + phosphoenolpyruvate => 5-O-(1-carboxyvinyl)-3-phosphoshikimate + phosphate [RHEA:21256]
  Location: Cytoplasm
  Function: Catalyzes the transfer of the enolpyruvyl moiety of phosphoenolpyruvate (PEP) to the 5-hydroxyl of shikimate-3-phosphate (S3P) to produce enolpyruvyl shikimate-3-phosphate and inorganic phosphate.
  Evidence for the pathway: by sequence model
Step 7 of 7: Chorismate synthase, gene aroC (MGAS2096_Spy0690), UniProt Q1JCG6, EC 4.2.3.5
  5-O-(1-carboxyvinyl)-3-phosphoshikimate = chorismate + phosphate [RHEA:21020]
  Cofactors: FMNH2
  Evidence for the pathway: by sequence model
